# The Mitochondria-Targeting Organic Sensitizer (MTOS) Family (TC 8.A.255)

Transporter Classification Database family. Class 8: Accessory Factors Involved in Transport; subclass 8.A: Auxiliary transport proteins.

The Mitochondria-Targeting Organic Sensitizer (MTOS) Family Cancer immunotherapy has transformed oncological treatment paradigms, yet tumor resistance and immune evasion continue to limit therapeutic efficacy. Mitochondria-targeting organic sensitizers (MTOSs) represent an emerging class of therapeutic agents that exploit mitochondrial dysfunction as a convergent node for tumor elimination and immune activation (Jing et al. 2025). As central regulators of cellular metabolism, apoptotic signaling, and immune cell function, mitochondria serve as critical determinants of tumor progression and the immunological landscape within the tumor microenvironment (TME). This comprehensive review synthesizes the latest advances (2023-2025) in MTOS-mediated cancer immunotherapy, systematically examining the capacity of MTOSs to induce diverse forms of regulated cell death and orchestrate antitumor immune responses. MTOSs demonstrate remarkable versatility in triggering mitochondria-dependent apoptosis, immunogenic cell death (ICD), necroptosis, pyroptosis, ferroptosis, and autophagic cell death through strategic disruption of mitochondrial homeostasis. These sensitizers modulate key mitochondrial functions including membrane potential dynamics, reactive oxygen species (ROS) generation, electron transport chain integrity, and calcium homeostasis, thereby releasing damage-associated molecular patterns (DAMPs) that potently activate both innate and adaptive immunity. Current MTOS platforms encompass small-molecule sensitizers, polymeric nanocarriers, metal-organic complexes (see TC family 1.D.208), and biomimetic systems, each offering distinct advantages in mitochondrial targeting and therapeutic efficacy (Jing et al. 2025). Clinical translation faces significant challenges including variable mitochondrial targeting efficiency due to transmembrane transport limitations and TME pH fluctuations, systemic toxicity risks from nonspecific metal ion release in metal-organic complexes, insufficient long-term biocompatibility evaluation, and the predominant reliance on simplified tumor models that inadequately reflect clinical heterogeneity and complex spatiotemporal dynamics of mitochondrial damage-immune remodeling interactions. Future research directions emphasize the multidisciplinary integration of synthetic biology, nanotechnology, and computational approaches to engineer next-generation intelligent sensitizer platforms with enhanced TME-adaptive capabilities, enabling precise mitochondrial intervention and immune modulation for improved cancer immunotherapy outcomes.